Regulator: DDI1
Species: Saccharomyces cerevisiae S288C
Database: Saccharomyces Genome Database
Regulator gene: YER143W, Ddi1p

Repressed targets (1):
- RPO21 (YDL140C), DNA-directed RNA polymerase II core subunit RPO21: mutant phenotype, cellular response to hydroxyurea; Western blot, cellular response to hydroxyurea; immunoprecipitation, cellular response to hydroxyurea; mutant phenotype, cellular response to UV; Western blot, cellular response to UV; immunoprecipitation, cellular response to UV
